Environmentally Induced Epigenetic Transgenerational Inheritance of Ovarian Disease
Environmentally Induced Epigenetic Transgenerational Inheritance of Ovarian Disease. Eric Nilsson, et al. PLoS One. 2012;7(5):e36129. PMC3343040, Figure 6

Network is derived from an un-biased search of literature using Pathway Studio™. Node shapes code: oval and circle – protein; diamond – ligand; irregular polygon – phosphatase; circle/oval on tripod platform – transcription factor; ice cream cone – receptor. Red color represents up-regulated genes, blue color – down-regulated genes, grey rectangles represent cell processes; arrows with plus sign show positive regulation/activation, arrows with minus sign – negative regulation/inhibition. Grey arrows represent regulation, lilac – expression, green – promoter binding, olive – protein modification.

Text mining of the figure suggests these Homo sapiens genes: FKBP1A, HBB, SLC27A1, ACSL1, SLC1A3, CCDC62, TCF20, ACOX1, PNPLA2, NRIP1, F11R, SMPD1, SLC36A1, HMGB1, STARD4, LIPE, SOD2, GHR, PSAP, FER, HES1, CYP1B1, STAR, LPL, SDC1, LCAT, HMGCR, CTSD, CYP27A1, INSIG1, ESR2, LITAF, ESR1, STAT6, SCAP, A2M, C1QA, F2R, MMP2, SLC39A6, TIMP1, FXYD5, CYP51A1, SREBF2, TAP1, HPX, EBP, CXCL12, STAT4, HLA-DMB, FCGR2A, TM7SF2, ACTN4, ANXA6, IDH1, RAB30, HLA-DMA, PCOLCE, CIB1, TST, HTATIP2, ME1, NAMPT, DUSP16, GOT2, PSMB10, PDGFRB
